Pathway figure: Complement activation pathways and viral evasion of the complement cascade
Paper: Drivers and Regulators of Humoral Innate Immune Responses to Infection and Cancer. Deepak Kumar, et al. Mol Immunol. ;121:99-110. PMC7207242, F1
Text mining of the figure suggests these Homo sapiens genes: C2, C4A, CP, C3, CD55, VCP, C5, C9, CD59

Caption: Activation of complement cascade by the classical, lectin and alternative pathway leads to the formation of membrane attack complexes (MAC). Viruses use specific mechanisms to evade hosts complement mediated destruction. Some viruses express structural and functional homologs of hosts complement regulatory proteins. These homologs mimic the role of host complement regulators. Another mechanism of viral evasion is by recruitment of host complement regulatory proteins (CD55, CD59) into their virions.
